Relations of Homo sapiens PYCR2 in Comparative Toxicogenomics Database, through Pathway Commons
Gene-to-gene relations here were derived automatically, often by joining two papers through a shared chemical. They need not mean that one gene acts on the other.

PYCR2 has its expression controlled by FGF2 [PMID 37664457]; NOG [PMID 27188386].
PYCR2 is affected by 4,4'-sulfonyldiphenol [PMID 34186270]; CGP 52608 [PMID 28238834]; Delta(9)-tetrahydrocannabinol [PMID 32103029]; FR900359 [PMID 37730182]; Zinc deficiency [PMID 15984569]; acrolein [PMID 32699268]; alpha-pinene [PMID 32699268]; benzo[a]pyrene [PMID 27901495]; bisphenol A [PMID 25047013, 34186270]; caffeine [PMID 35688186]; dorsomorphin [PMID 27188386]; hydrogen peroxide [PMID 18951874, 21179406]; ivermectin [PMID 32959892]; methotrexate [PMID 24449571]; nickel atom [PMID 25583101]; ozone [PMID 32699268]; p-chloromercuribenzoic acid [PMID 27188386]; perfluorooctanoic acid [PMID 26879310]; quercetin [PMID 21632981]; theophylline [PMID 18951874]; urethane [PMID 28818685]; valproic acid [PMID 17292431, 23179753, 25979313, 26272509, 27188386, 29154799]; volatile organic compound [PMID 32699268].
PYCR2 is in a complex with RORA.